# Acetyl sulfisoxazole Drug Metabolism (SMP0130773, PW132441)

Organism: Homo sapiens
Category: Metabolic

## Description
Acetyl sulfisoxazole is a drug that is not metabolized by the human body as determined by current research and biotransformer analysis. Acetyl sulfisoxazole passes through the liver and is then excreted from the body mainly through the kidney.

## Proteins
Solute carrier organic anion transporter family member 1B1 (SLCO1B1, Q9Y6L6)

## Compounds and other labels in the diagram
Acetyl; Liver; Sulfisoxazole

## References
PMID 29126136, PMID 10358072, PMID 10601278, PMID 10644574